Pathway figure: Nutrient stress and insulin resistance
Paper: Mechanisms of Insulin Action and Insulin Resistance. Max C. Petersen, et al. Physiol Rev. 2018 Oct 1;98(4):2133-2223. PMC6170977, F18

Caption: Nutrient stress and insulin resistance. A: endoplasmic reticulum (ER) stress, manifested as the unfolded protein response (UPR), is activated in multiple models of liver insulin resistance. Accumulation of misfolded proteins in the ER lumen initiates the UPR, activating PKR-like eukaryotic initiation factor 2α kinase (PERK), inositol-requiring enzyme 1 (IRE1), and activating transcription factor 6 (ATF6). Key effectors of the UPR include c-Jun NH2-terminal kinase (JNK) and the mRNA splice variant of X-box binding protein 1 (XBP1s). JNK may directly impair proximal insulin signaling, although this is controversial. XBP1s transcriptionally activates the de novo lipogenic program and promotes hepatic steatosis, which may in turn drive hepatic insulin resistance through diacylglycerol (DAG)/protein kinase C (PKC)ε signaling. B: muscle insulin resistance is associated with mitochondrial dysfunction, although cause and effect relationships are not clearly defined. The red pathway describes observations made in humans: older adults and the young lean insulin-resistant offspring of parents with type 2 diabetes (T2D) display reduced mitochondrial ATP synthesis in skeletal muscle, probably reflective of reduced ATP demand as resting mitochondria operate at submaximal ATP synthetic rates. This decrease in substrate oxidation promotes lipid storage, increasing intramyocellular lipid (IMCL). IMCL accumulation may then impair proximal insulin signaling through activation of the DAG/PKCθ axis, accounting for the reduced insulin-stimulated glucose uptake observed in these individuals. Alternatively, chronic overnutrition and/or lipid oversupply increases the mitochondrial capacity for fatty acid oxidation. However, because ATP demand is relatively inflexible, this increase is not enough to match supply, leading to IMCL accumulation and increased rates of incomplete fatty acid oxidation. Incomplete fatty acid oxidation produces acylcarnitine species and reactive oxygen species (ROS). Acylcarnitines have been hypothesized to impair insulin signaling through undefined mechanisms, and ROS have broad cellular effects, including impairment of mitochondrial function. ROS-induced mitochondrial damage would then exacerbate these effects, further promoting IMCL accumulation and ROS production.
